Biosynthesis of valinomycin, montanastatin in Streptomyces sp. CBMAI 2042

Organism: Streptomyces sp. CBMAI 2042 (NCBI taxon 2305222)
Biosynthetic class: saccharide, hybrid/tailoring; NRPS, Type I
Locus: RCOL01000001.1, positions 7605327-7645900. Evidence linking the locus to the compound: Heterologous expression
Annotation: completeness complete, quality questionable.

Compounds
valinomycin: C54H90N6O18, 1110.6312 Da; SMILES C[C@H]1C(=O)N[C@H](C(=O)O[C@@H](C(=O)NC(C(=O)O[C@H](C(=O)N[C@H](C(=O)O[C@@H](C(=O)N[C@@H](C(=O)O[C@H](C(=O)N[C@H](C(=O)O[C@@H](C(=O)N[C@@H](C(=O)O1)C(C)C)C(C)C)C(C)C)C)C(C)C)C(C)C)C(C)C)C)C(C)C)C(C)C)C(C)C; bioactivity: antibacterial, antifungal, cytotoxic; structure evidence: Mass spectrometry; database ids pubchem:441139
montanastatin: C36H60N4O12, 740.4208 Da; SMILES CC1C(=O)NC(C(=O)OC(C(=O)NC(C(=O)OC(C(=O)NC(C(=O)OC(C(=O)NC(C(=O)O1)C(C)C)C(C)C)C(C)C)C)C(C)C)C(C)C)C(C)C; bioactivity: antibacterial, antifungal, cytotoxic; structure evidence: Mass spectrometry; database ids pubchem:193490

This gene cluster is capable to biosynthesize valinomycin, montanastatin and other cyclodepsipeptides derivatives.

Genes, in cluster order
STAN_6707 (RLV71178.1; 524 aa, + strand): Dipeptide ABC transporter, membrane component. predicted role: transport
STAN_6708 (RLV71179.1; 342 aa, + strand): ABC peptide transporter, permease component. predicted role: transport
STAN_6709 (RLV71180.1; 297 aa, + strand): ABC-transport protein, inner membrane component. predicted role: transport
STAN_6710 (RLV71181.1; 300 aa, + strand): ABC transporter ATP-binding protein. predicted role: transport; EC 3.6.3.30, 3.6.3.32
STAN_6711 (RLV71182.1; 289 aa, + strand): Peptide ABC transporter,ATP-binding protein. predicted role: transport
STAN_6712 (RLV71183.1; 446 aa, + strand): NtaA/SnaA/SoxA family monooxygenase. predicted role: biosynthetic, additional
STAN_6713 (RLV71184.1; 596 aa, + strand): 2-polyprenyl-6-methoxyphenol hydroxylase-like oxidoreductase. predicted role: biosynthetic, additional; domains DAO
STAN_6714 (RLV71185.1; 254 aa, + strand): Vegetative cell wall protein gp1
STAN_6715 (RLV71186.1; 199 aa, + strand): NADPH-dependent FMN reductase
STAN_6716 (RLV71187.1; 539 aa, + strand): adenosine deaminase
STAN_6717 (RLV71188.1; 144 aa, + strand): SnoaL_3 multi-domain protein
STAN_6718 (RLV71189.1; 390 aa, + strand): multidrug transporter. predicted role: transport
STAN_6719 (RLV71190.1; 22 aa, + strand): Alpha-L-rhamnosidase
STAN_6720 (RLV71191.1; 246 aa, - strand): GntR family DNA-binding regulator. predicted role: other
STAN_6721 (RLV71192.1; 2653 aa, - strand): non-ribosomal peptide synthetase. predicted role: biosynthetic; domain order CAL_domain - PKS_KR - PCP - Condensation_LCL - AMP-binding - PCP - Thioesterase
STAN_6722 (RLV71193.1; 3309 aa, - strand): non-ribosomal peptide synthetase. predicted role: biosynthetic; domain order CAL_domain - PKS_KR - PP-binding - Condensation_LCL - AMP-binding - PCP - Epimerization - Condensation_DCL
STAN_6723 (RLV71194.1; 168 aa, - strand): Discrete type II thioesterase. predicted role: biosynthetic, additional; domain order Thioesterase
STAN_6724 (RLV71195.1; 150 aa, + strand): hypothetical protein
STAN_6725 (RLV71196.1; 676 aa, - strand): iron-hydroxamate transporter permease subunit. predicted role: transport
STAN_6726 (RLV71197.1; 324 aa, - strand): ABC-type transporter, periplasmic subunit. predicted role: transport
STAN_6727 (RLV71198.1; 265 aa, - strand): Iron-chelate-transporting ATPase. predicted role: transport
STAN_6728 (RLV71199.1; 147 aa, + strand): subtilase-type protease inhibitor
STAN_6729 (RLV71200.1; 509 aa, - strand): Export protein. predicted role: transport

Assembly line
Module 0 on STAN_6722 (NRPS type1): adenylation selecting 2R-hydroxyisovaleric acid [Structure-based inference]
Module 1 on STAN_6722 (NRPS type1): condensation (LCL) - adenylation selecting valine [Structure-based inference] - epimerase
Module 2 on STAN_6721 (NRPS type1): adenylation selecting lactic acid [Structure-based inference]
Module 3 on STAN_6721 (NRPS type1): condensation (LCL) - adenylation selecting valine [Structure-based inference]

References: doi:10.1002/slct.201900922